Complex: NONO-PGR complex
Species: Homo sapiens
Database: CORUM
Description: Formation of the NONO-PGR complex is progesterone-independent.
Synonyms: NONO-PRA complex; p54nrb-PGR complex
Functions: nucleus; negative regulation of DNA-templated transcription; cellular response to progesterone stimulus
Drugs: Using luciferase reporter gene experiments in SHM cells and HEK293 cells, it was shown that progesterone increases the activity of the NONO-PGR complex (PMID: 19423654). However, NONO is an inhibitor of the PGR transactivation activity.
Cell line: T47D cells
Purification: coimmunoprecipitation; gst pull down
Reference: PMID 19423654

Subunits (2):
- NONO (non-POU domain containing octamer binding): Non-POU domain-containing octamer-binding protein
- PGR (progesterone receptor): Progesterone receptor
